Reaction: D-ribose (MNXM1108051) + a purine nucleobase (MNXM79744) = a ribonucleoside (MNXM730837) + H2O (WATER)
Not balanced or not checked.
Compounds:
- D-ribose (MNXM1108051; chebi:47013), C5H10O5, charge 0, SMILES OC[C@H]1OC(O)[C@H](O)[C@@H]1O
- a purine nucleobase (MNXM79744; chebi:26386), C5H3N4*2, charge 0, SMILES [*]C1=NC2=C(N=CN2)C(=[*])N1
- a ribonucleoside (MNXM730837; chebi:18254), C5H9O4*, charge 0, SMILES [*][C@@H]1O[C@H](CO)[C@@H](O)[C@H]1O
- H2O (WATER; mnx:WATER), H2O, charge 0, SMILES [H]O[H]

The same reaction in each source database:
- MetaCyc: H2O + a purine ribonucleoside => D-ribofuranose + a purine base

Names: purine nucleosidase
EC numbers: 3.2.2.1 (purine nucleosidase)
Source identifiers: MetaCyc PURINE-NUCLEOSIDASE-RXN
MetaNetX MNXR116167
